Reactions with no subsystem in Escherichia coli ED1a
Subsystem of iECED1_1282, a genome-scale metabolic model of Escherichia coli ED1a. It holds 22 reactions and 28 genes.

- H2O + UTP => H+ + Phosphate + UDP in the cytosol. Nucleoside-triphosphatase (UTP) (EC 3.6.1.39, 3.6.1.5, 3.1.3.2, 3.6.1.15), encoded by ntpd2.
- CoA + (S)-Methylmalonate semialdehyde + NAD+ => CO2 + NADH + Propanoyl-CoA in the cytosol. (S)-Methylmalonate semialdehyde:NAD+ oxidoreductase (CoA-propanoylating) (EC 1.2.1.27), encoded by ECED1_0300.
- Glucosyl-galactosyl-glucosyl-inner core oligosaccharide lipid A + UDPglucose => Glucosyl-glucosyl-galactosyl-glucosyl-inner core oligosaccharide lipid A + H+ + UDP in the cytosol. Glucosyltransferase III (LPS core synthesis), encoded by rfaJ.
- CoA + NAD+ + Propanal => H+ + NADH + Propanoyl-CoA in the cytosol. Methylmalonate-semialdehyde dehydrogenase (propanol) (EC 1.2.1.87), encoded by ECED1_3458.
- ATP + Nicotinate D-ribonucleoside => ADP + H+ + Nicotinate D-ribonucleotide in the cytosol. Nicotinate D-ribonucleotide synthase (ATP) (EC 2.7.1.173), encoded by ECED1_4646 or ECED1_4645.
- 2-Octaprenyl-6-methoxy-1,4-benzoquinone + S-Adenosyl-L-methionine => 2-Octaprenyl-3-methyl-6-methoxy-1,4-benzoquinone + S-Adenosyl-L-homocysteine + H+ in the cytosol. URFGTT (EC 2.1.1.163, 2.1.1.201), encoded by ubiE.
- NADP+ + D-Sorbitol 6-phosphate => H+ + NADPH + Sorbose 1-phosphate in the cytosol. L-sorbosone dehydrogenase, encoded by ECED1_4730.
- Arabino-3-hexulose-6-P => D-Fructose 6-phosphate in the cytosol. Arabino-3-hexulose-6-P Isomerase, encoded by ECED1_4515.
- H2O + NMN => Phosphate + N Ribosylnicotinamide in the cytosol. Nicotinamide ribonucleotide phosphohydrolase (EC 3.1.3.5, 3.1.3.-), encoded by ECED1_4646 or ECED1_4645.
- (S)-3-Hydroxyisobutyryl-CoA + H2O => 3-Hydroxy-2-methylpropanoate + CoA + H+ in the cytosol. 3-hydroxyisobutyryl-CoA hydrolase (EC 3.1.2.4), encoded by ECED1_5059.
- UDP-N-acetyl-D-glucosamine => UDP-N-acetyl-D-galactosamine in the cytosol. UDP-N-acetylglucosamine 4-epimerase (EC 5.1.3.7, 5.1.3.2), encoded by ECED1_2386 or gne.
- FAD + L-Malate => FADH2 + Oxaloacetate in the cytosol. (S)-Malate:(acceptor) oxidoreductase (EC 1.1.5.4), encoded by mqo.
- 2-Demethylmenaquinone 8 + S-Adenosyl-L-methionine => S-Adenosyl-L-homocysteine + H+ + Menaquinone 8 in the cytosol. S-adenosylmethione:2-demethylmenaquinone methyltransferase, encoded by ubiE.
- Dihydrolipoamide C8H17NOS2 + NAD+ => H+ + Lipoamide C8H15NOS2 + NADH in the cytosol. Pyruvate dehydrogenase (dihydrolipoamide dehydrogenase) reversible (EC 1.8.1.4), encoded by ECED1_4772.
- O2 + Phenylpyruvate => 2-Hydroxyphenylacetate + CO2 in the cytosol. Phenylpyruvate:oxygen oxidoreductase (hydroxylating,decarboxylating) (EC 1.13.11.27), encoded by ECED1_5060.
- D-2,3-Diketo 4-deoxy-epi-inositol + H2O => 2d5kg c + H+ in the cytosol. Rxn12147, encoded by ECED1_0314.
- 2d5kg c => 2-Deoxy-5-keto-D-gluconic acid in the cytosol. Rxn12146, encoded by ECED1_0299.
- D-2,3-Diketo 4-deoxy-epi-inositol + H2O => 2-Deoxy-5-keto-D-gluconic acid + H+ in the cytosol. D-2,3-Diketo 4-deoxy-epi-inositol dehydratase (EC 3.7.1), encoded by ECED1_0314.
- 2 GTP => Cyclic diguanosine monophosphate + 2 Diphosphate in the cytosol. Diguanylate cyclase, encoded by dgc6 or dgc1 or dgc7 or yedQ or dgc3 or dgc4 or dgc5.
- Choline + NAD+ => Betaine aldehyde + H+ + NADH in the cytosol. Choline dehydrogenase (EC 1.1.1.1), encoded by adhE or adhB.
- UDP-N-acetyl-D-glucosamine => UDP-N-acetyl-D-galactosamine in the cytosol. UDP-N-acetylglucosamine 4-epimerase (EC 5.1.3.7, 5.1.3.2), encoded by gne.
- 2,3-dehydroadipyl-CoA + H2O => (3S)-3-Hydroxyadipyl-CoA in the cytosol. 2,3-dehydroadipyl-CoA hydratase (EC 4.2.1.17), encoded by fadB or fadJ.

Genes: ntpd2, ECED1_0300, rfaJ, ECED1_3458, ECED1_4646, ECED1_4645, ubiE, ECED1_4730, ECED1_4515, ECED1_5059, ECED1_2386, gne, mqo, ECED1_4772, ECED1_5060, ECED1_0299, ECED1_0314, dgc6, dgc1, dgc7, yedQ, dgc3, dgc4, dgc5, adhE, adhB, fadB, fadJ